# SRB2 regulon

Organism: Saccharomyces cerevisiae S288c
Source: YEASTRACT+
Targets: 811 genes: 0 with DNA binding evidence, 811 with expression evidence, 0 with both
Sign: positive means that the factor raises the gene's expression

Microarray analysis - WT vs TF Deletion (indirect evidence; Reimand 2010, PMID 20385592). Strain BY4741; S288C; R1158. Condition: Standard YPD conditions Dataset ewxtracted from The Longhorn Array Database (LAD). Transcription factor gene deletion. Genes positively regulated (368):
YBR089W, YBR116C, CBP6, YSW1, TBS1, AMN1, RPS9B, TAF5, OM14, GPX2, TSC10, REI1, CHA1, POF1, YCR102C, PAU3, RDS1, AAD3, AAD4, YDL241W, SSB1, PRR2, YDL211C, QRI7, RPS16B,
BDF2, TSR1, STP4, PRM7, YDL023C, GPD1, DAD1, DAS2, GIS1, YDR112W, APC4, INO2, SEC5, ATC1, UPS3, UME6, YDR209C, RTN1, SWM1, YDR274C, MGP12, MRX8, TRP4, YDR396W, TSA2,
STP1, RPL37B, PAU10, GLY1, YEA4, PAC2, MOT2, RPS24A, YER152C, ISC10, YFL068W, YFL063W, SNZ3, RPL22B, PES4, ULI1, PTR3, RRT5, VEL1, ADH4, ZRT1, EDC1, CDC55, SUT1, YGL159W,
MRF1, PCL10, NSA1, YGK1, TOS8, RIM8, BUD9, RME1, SCM4, MCO32, PRP38, TWF1, PIL1, CLB1, FHN1, YGR137W, YGR226C, YHB1, MPC3, PAU12, DFP4, YHL041W, RPL8A, YHL026C, RIM4,
RPS20, YLF2, ETP1, YAP3, LEU5, ECM12, YHR022C, VMA10, CUP1-1, CUP1-2, GIC1, HTD2, GGA2, FUR1, DSE2, GND1, BAT1, PAU14, YIL174W, YIL168W, SOA1, SUC2, REV7, CSM2, POG1,
QDR2, QDR1, XBP1, RNR3, YIL059C, MMF1, BAR1, TIR3, EST3, PAU1, ACO2, YJL195C, RPL17B, ASG7, YJL150W, IDS2, RNR2, MHO1, TMA22, ILV3, GEF1, ANB1, NTA1, MOG1, BNA2,
IME1, YMR1, ATP2, HMS2, YJR149W, HXT16, SOR1, YKL223W, URA1, LOS1, PTK1, RPS27A, RMA1, SHE2, OAC1, PRR1, YKL111C, MTC2, YKL097C, PHD1, CCE1, YKR040C, YKR041W, TRZ1, AQY2,
RPL8B, COX19, PSR1, RTT109, PAU23, AFB1, YLR041W, MLO50, SHM2, BMT6, RFU1, SIC1, ICT1, APC2, RPS31, NCW2, CLB4, CRR1, BNA5, YLR232W, MAP1, YLR278C, RPL38, NMA1, ILV5,
CST9, CTR3, DCK1, SIR3, NGK1, RPL6B, PAU4, DAT1, RPM2, RPL6A, SML1, YOX1, VRL1, AIM34, SOK2, MCM1, ARG7, MOT3, MUB1, ASC1, JLP2, EAR1, PAI3, CTL1, TRI1,
TAF9, FET4, YRF1-6, YNL338W, DDI2, SNO2, SNZ2, EGT2, FIG4, HXT14, STB1, PCL1, CAF40, POP3, ORC5, RTC4, MRPL17, PPN2, YNL205C, SPS18, RHO5, YNL171C, YNL146W, MPF1, AAH1,
YNL134C, YAF9, RPS7B, MKS1, MSG5, HEF3, SPO1, SWM2, NRM1, RCF2, BUD17, SOL1, AGA1, DSE4, PDR18, HXT17, COS10, PAU6, AAD15, YOL163W, YOL162W, PAU20, HXT11, YOL134C, YGK3,
RPL25, ZEO1, WSC3, NDJ1, IZH4, WRS1, THI20, SPE2, LDS2, LAG2, YOL014W, HMS1, WHI2, TMC1, CYT1, MSA1, NRT1, LPX1, INP53, YOR111W, AFI1, DCS2, LAS17, HIS3, YOR203W,
YOR263C, DSE3, RFM1, MUM3, MBF1, RPL20B, YOR342C, TYE7, VTS1, NDD1, ATF1, YOR385W, FDH1, YOR389W, PAU21, APM1, YPL245W, NSL1, RPL7B, OXR1, POS5, YPL182C, MLH3, AIM44, TGS1,
FRK1, RPL5, EEB1, MOT1, SUR1, DIG1, SVL3, SWI1, CIT3, REC8, HAA1, CMR3, YPR015C, YPR027C, YPR071W, SRP54, SYT1, SNT309, MAY24, YAR047C, YAR053W, YAR062W, BNA4, RPL32, URA7,
YBL028C, APN2, PEP1, FUS3, ACH1, GAL1, TRM7, HSP26, IST2, PRY3, SMC3, BIT61, GYP6, YJL043W, LOH1, YLL017W, YIL080W, YIL082W

Microarray analysis - WT vs TF Deletion (indirect evidence; Reimand 2010, PMID 20385592). Strain BY4741; S288C; R1158. Condition: Standard YPD conditions Dataset ewxtracted from The Longhorn Array Database (LAD). Transcription factor gene deletion. Genes negatively regulated (443):
PHO5, YBR096W, IFA38, SSE2, SEC66, UMP1, GDT1, KTR4, KTR3, FTH1, ERV15, NGR1, PDB1, ALG7, RIB5, PRD1, SPB1, MGR1, ATG22, HIS4, NFS1, BUD3, YCR023C, ELO2, YIH1,
AHC2, ABP1, ARF1, VMA1, DLD2, RPN5, COP1, RPO21, ARF2, CDC48, GET3, YDL096C, PMT1, YDL094C, SUB2, YET3, PEX19, MBP1, SLC1, ARP2, TSC13, RPT2, REG1, EHD3, RRG1,
TVP15, NBP2, CCT6, TCP1, ADR1, GTB1, SEC26, PAM1, AKR1, DPP1, DPL1, ATP5, MCM21, YDR327W, YDR340W, HXT3, YPS7, LSM6, MUS81, BNA7, GPI17, PPN1, PHO8, YEL077C, YEL075C,
RMD6, SIT1, HHY1, PCM1, YEL045C, UTR4, GTT3, WBP1, FMP52, NTF2, TIR1, PRO3, CHO1, FCY2, FCY21, VTC1, SER3, FTR1, PDA1, EMP47, YPT1, RPO41, HSP12, YFR006W, KEG1,
DUG1, RPN12, ADE57, YPT32, SUA5, HUR1, YGL140C, SEC27, MRM2, SLD3, HNM1, MNP1, RNA15, YGL042C, HOP2, CGR1, TRP5, STT3, ERG4, ECT1, UGA1, YGR114C, YGR122C-A, PHB1, CAF130,
VPS62, ENP2, ECL1, NAT2, YGR151C, YGR153W, CHO2, PSD2, ATF2, UBR1, CIR1, PFK1, ERV29, ARN2, YHL037C, SBP1, VMA16, RPN1, DAP2, PUT2, NCP1, CPR2, SSZ1, QNS1, HXT4,
YHR112C, MRPL6, LIN1, PRP8, GPI16, ERG9, RIX1, AIM46, SKN7, PHO12, AIM20, SLN1, YIL141W, AXL2, POR2, AVT7, RPN2, CBR1, YIL032C, IRC24, SWE1, TIM17, YJL135W, RPE1, PHO86,
PHS1, VTC4, CCT8, SYS1, COX16, OST1, AVT1, SSC1, CBF1, CCT5, TMH11, ILM1, VPS70, SGM1, HOM6, UBA1, EMC3, CNB1, LST4, TPO5, RPT1, PGM1, SBA1, YKL107W, GFA1,
APE1, LHS1, OSI1, YKL070W, YET1, TOA2, CSE4, DCW1, PTM1, YKL033W-A, PAP1, RQT4, YKR047W, PAM17, PTR2, UBI4, COX17, DNM1, LOT6, YLR036C, EMA19, ERG3, REX2, EMP70, GAA1,
LCL2, AVL9, TIS11, NHA1, PUT1, PCD1, ASP3-1, ASP3-2, ASP3-3, ASP3-4, APS1, YLR171W, MDL1, YLR230W, EST1, RCK2, SSP120, HSP60, VPS63, ACO1, CDA1, IMH1, MMS22, ATG33, IKI3,
SKI2, DUS3, VIP1, TDA5, YLR428C, CRN1, CAR2, ECM7, FMP27, GAB1, PGA3, TUB3, COQ5, ZDS2, CAC2, CPR3, TCB3, DAK1, POB3, SPC2, GAL80, NDC1, UNG1, OST6, PPZ1,
TRM9, ERV25, YAP1, HXT2, FAR8, RCH1, IOC4, PDS5, ADH3, NPL6, PGM2, FOL3, ADE17, NDE1, SPG5, SCJ1, FMP42, MRPL44, MTF1, ZRC1, FAA4, HOR7, CUE1, LIP1, ADE4,
YME2, YMR304C-A, YMR316C-B, YMR317W, ADH6, LEM3, MRPS18, TRF5, YNL296W, HCH1, BOR1, LYP1, YIF1, CRS1, LAP3, ALG9, RIO2, RTT106, YGP1, NSG2, FPR1, NMA111, YNL115C, AVT4, TOP2,
TCB2, MKT1, LAT1, AQR1, MTQ1, NOP2, LAP2, HHF2, LRO1, ALG12, COQ2, ARG8, VPS68, TRM11, MSN1, SHR5, SDD3, YPQ1, MSH2, APM4, ARG1, PSK2, MDM38, TOS7, TLG2,
HRD1, COQ10, PFA4, ALG6, SGT2, TIR2, SFM1, GLO4, YOR041C, TOM6, ALG8, ATX2, OST3, TCB1, YVC1, ARF3, RET1, MET7, SEC63, GPN2, PLP2, RDL1, YOR302W, MCH5, DGK1,
COT1, GNT1, YOR331C, ALA1, ALD4, GDH1, FRE3, FIT2, FIT3, MDL2, FUM1, GYP5, ALG5, CHP1, BMS1, TYW1, PGC1, MRN1, DAP1, PEP4, POC4, MRP51, CAR1, MGR2, SEC62,
GRX5, KTR6, ISM1, IRC15, RRP12, RET3, AIM45, YOP1, GLN1, ATG11, YMC1, YPR059C, FCY1, JIP5, GDH3, FUN12, SNC1, TPD3, SPO7, SSA1, ADE1, YAR064W, YAR068W, PHO11, ATP1,
YBL083C, ALG3, ILS1, PRE7, PIM1, YBR012C, PDX3, RFS1, TIP1, TAT1, PFF1, UBC4, NET1, LAS21, MIP6, AAP1, YBR012W-B, YFL013W-A

Systematic name: YHR041C
Product: Srb2p
